SynGO synapse annotation of Chrm2
GO-CAM causal activity model. Organism: Rattus norvegicus.
Rationale: Fig.5: "Electron micrographs demonstrating the subcellular localization of m2 receptor protein" - " Electron micrograph of a rare somatic synapse between an unlabeled axon terminal (a) and an m2-immunoreactive neuron (~2). Reaction product is not present postsynaptically but is plentiful outside the region of this synapse (arrows)." - "D, Junctional complex (arrow) binding two m2-immunoreactive dendrites. The junctional densities appear intensely immunoreactive." - "F, m2-positive axon terminal (a) and preterminal axon (arrow). Synaptic vesicles appear to be surrounded by reaction product." - A junctional complex is not a synapse. - Based on the known transmembrane topology of the protein, the "integral component of ... membrane" term was chosen.. Experimental description: "Twelve young adult male Sprague-Dawley (Harlan) rats were deeply anesthetized ..."

Annotated activities:
1. activity of Chrm2 [electron microscopy, immunodetection assay: PMID 8182478]
   occurs in: presynaptic membrane (part of glutamatergic synapse (part of striatum)) [PMID 8182478]

Gene products: Chrm2